Bioaccessibility and Bioavailability of Minerals in Relation to a Healthy Gut Microbiome
PMC8268569
